Caption: Annual dynamic changes in lignin synthesis pathway. Red represents upregulation of the metabolites, green represents downregulation of the metabolites, and blue represents insignificant differences
Paper: Annual Dynamic Changes in Lignin Synthesis Metabolites in Catalpa bungei ‘Jinsi’. Chenxia Song, et al. Metabolites. 2025 Aug;15(8). PMC12388274, F11
Pathway figure: Annual dynamic changes in lignin synthesis pathway
